An enzyme class
Reactions measured:
- H2O + L-Arabinono-1,4-lactone <-> L-Arabinonate

EC 3.1.1.15, L-arabinonolactonase (SABIO-RK enzyme)
Other names: L-arabinono-1,4-lactone lactonohydrolase
Class: Hydrolases > Acting on ester bonds > Carboxylic ester hydrolases